N-acylneuraminate cytidylyltransferase
Rhea reaction RHEA:11344

Enzyme classification: EC 2.7.7.43, N-acylneuraminate cytidylyltransferase
Equation: an N-acylneuraminate + CTP = a CMP-N-acyl-beta-neuraminate + diphosphate
Left side:
- an N-acylneuraminate [N-acylneuraminate]: CHEBI:60073; formula C10H15NO9R, charge -1; SMILES *C(=O)N[C@H]1[C@H]([C@H](O)[C@H](O)CO)OC(O)(C(=O)[O-])C[C@@H]1O
- CTP [CTP(4−)]: CHEBI:37563; formula C9H12N3O14P3, charge -4; SMILES Nc1ccn([C@@H]2O[C@H](COP(=O)([O-])OP(=O)([O-])OP(=O)([O-])[O-])[C@@H](O)[C@H]2O)c(=O)n1
Right side:
- a CMP-N-acyl-beta-neuraminate [CMP-N-acyl-β-neuraminate(2−)]: CHEBI:68671; formula C19H26N4O16PR, charge -2; SMILES *C(=O)N[C@H]1[C@H]([C@@H](O)[C@@H](O)CO)O[C@](OP(=O)([O-])OC[C@H]2O[C@@H](n3ccc(N)nc3=O)[C@H](O)[C@@H]2O)(C(=O)[O-])C[C@@H]1O
- diphosphate [diphosphate(3−)]: CHEBI:33019; formula HO7P2, charge -3; SMILES O=P([O-])([O-])OP(=O)([O-])O
Reaction SMILES (left to right): *C(=O)N[C@@H]1[C@@H](O)CC(O)(C(=O)[O-])O[C@@]1([H])[C@H](O)[C@H](O)CO.NC1=NC(=O)N([C@@H]2O[C@H](COP(=O)([O-])OP(=O)([O-])OP(=O)([O-])[O-])[C@@H](O)[C@H]2O)C=C1>>*C(=O)N[C@@H]1[C@@H](O)C[C@@](OP(=O)([O-])OC[C@H]2O[C@@H](N3C=CC(N)=NC3=O)[C@H](O)[C@@H]2O)(C(=O)[O-])O[C@@]1([H])[C@@H](O)[C@@H](O)CO.O=P([O-])([O-])OP(=O)([O-])O
Status: approved, chemically balanced.
Gene Ontology function: GO:0008781 N-acylneuraminate cytidylyltransferase activity
Cross-references: KEGG R02599
General form of 2 reaction(s):
- N-acetylneuraminate + CTP = CMP-N-acetyl-beta-neuraminate + diphosphate (RHEA:80843)
- N-glycoloylneuraminate + CTP = CMP-N-glycoloyl-beta-neuraminate + diphosphate (RHEA:89187)

Enzymes curated in Swiss-Prot (17 proteins, 15 organisms):
- Campylobacter jejuni subsp. jejuni serotype O:6 (strain 81116 / NCTC 11828): HS6.5, N-acylneuraminate cytidylyltransferase (P0DY07; physiological direction left-to-right; experimental; PMID:38382015)
- Danio rerio (Zebrafish) (Brachydanio rerio): cmasb, N-acylneuraminate cytidylyltransferase B (H9BFW7; physiological direction left-to-right; experimental; PMID:22351762); cmasa, N-acylneuraminate cytidylyltransferase A (Q0E671; physiological direction left-to-right; experimental; PMID:22351762)
- Escherichia coli O18:K1:H7 (strain RS218 / NMEC): neuA, N-acylneuraminate cytidylyltransferase (P13266; experimental; PMID:2826425)
- Homo sapiens (Human): CMAS, N-acylneuraminate cytidylyltransferase (Q8NFW8; physiological direction left-to-right; experimental; PMID:11602804)
- Mus musculus (Mouse): Cmas, N-acylneuraminate cytidylyltransferase (Q99KK2; physiological direction left-to-right; experimental; PMID:11479279, PMID:11893746, PMID:19666032, PMID:9689047)
- Oncorhynchus mykiss (Rainbow trout) (Salmo gairdneri): cmas, N-acylneuraminate cytidylyltransferase (Q90WG6; physiological direction left-to-right; experimental; PMID:11479279)
- Streptococcus agalactiae serotype III (strain NEM316): neuA, N-acylneuraminate cytidylyltransferase (P0A4V0; experimental; PMID:8830246)
- Bos taurus (Bovine): CMAS, N-acylneuraminate cytidylyltransferase (Q3SZM5; physiological direction left-to-right; by similarity)
- Haemophilus influenzae (strain ATCC 51907 / DSM 11121 / KW20 / Rd): neuA, Probable N-acylneuraminate cytidylyltransferase (Q57140)
- Neisseria meningitidis: neuA, N-acylneuraminate cytidylyltransferase (P0A0Z8)
- Neisseria meningitidis serogroup B (strain ATCC BAA-335 / MC58): neuA, N-acylneuraminate cytidylyltransferase (P0A0Z7)
- Pongo abelii (Sumatran orangutan) (Pongo pygmaeus abelii): CMAS, N-acylneuraminate cytidylyltransferase (Q5R6R5; physiological direction left-to-right; by similarity)
- Rattus norvegicus (Rat): Putative N-acylneuraminate cytidylyltransferase (P29188); Cmas, N-acylneuraminate cytidylyltransferase (P69060; physiological direction left-to-right; by similarity)
- Streptococcus agalactiae serotype Ia (strain ATCC 27591 / A909 / CDC SS700): neuA, N-acylneuraminate cytidylyltransferase (P0A4V1)
- Streptococcus agalactiae serotype V (strain ATCC BAA-611 / 2603 V/R): neuA, N-acylneuraminate cytidylyltransferase (Q9AFG9)

Literature: PMID:20491913, PMID:11893746, PMID:10320348, PMID:11479279, PMID:8830246, PMID:11602804, PMID:11577688, PMID:2826425, PMID:9689047
